sucrose degradation VII (sucrose 3-dehydrogenase)

Organisms with evidence: Clostridium beijerinckii, Arabidopsis thaliana, Escherichia coli str. K-12 substr. MG1655, Lactococcus lactis subsp. lactis, Limosilactobacillus fermentum, Klebsiella pneumoniae, Nicotiana tabacum, Bifidobacterium longum
Source: MetaCyc
The source copy stores no step order; order and directions below are inferred from shared metabolites.

Steps:
1. sucrose + 2 oxidized c-type cytochrome => 3'-ketosucrose + 2 reduced c-type cytochrome + 2 H+ (EC 1.1.2.11; GLUCOSIDE-3-DEHYDROGENASE-RXN)
   no enzyme is linked to this step in the database
2. 3'-ketosucrose + H2O => 3-dehydro-D-glucopyranose + β-D-fructofuranose (EC 3.2.1.bc; 3-KETOGLUCOSIDASE-RXN)
   enzyme: 3-ketosucrose hydrolase, gene not recorded (protein α-D-3-ketoglucoside 3-ketoglucohydrolase); inhibited by 3-dehydro-D-glucopyranose
3. 3-dehydro-D-glucopyranose + NADPH + H+ => D-glucopyranose + NADP+ (EC 1.1.1.-; KETOGLUCOSE-REDUCTASE-RXN)
   enzyme: 3-ketoglucose reductase, gene not recorded
4. β-D-fructofuranose + ATP => H+ + β-D-fructofuranose 6-phosphate + ADP (EC 2.7.1.4; FRUCTOKINASE-RXN)
   enzyme: fructokinase [Clostridium beijerinckii], encoded by scrK (Q9ZHJ6)
   enzyme: fructokinase [Arabidopsis thaliana], encoded by HXK1 (At4g29130)
   enzyme: fructokinase [Escherichia coli], encoded by mak (b0394); cofactors: Mg2+; inhibited by D-mannosamine (competitive); located in cytosol
   enzyme: fructokinase, gene not recorded; inhibited by β-D-fructofuranose 6-phosphate (noncompetitive), D-fructose, ADP
   enzyme: fructokinase, gene not recorded (protein fructokinase-Ia); cofactors: K+; inhibited by D-fructose
   enzyme: fructokinase, gene not recorded
   enzyme: fructokinase [Lactococcus lactis], encoded by Q09124; cofactors: Mg2+
   enzyme: fructokinase, gene not recorded; inhibited by D-fructose, β-D-fructofuranose 6-phosphate (noncompetitive)
   enzyme: fructokinase [Lactobacillus fermentum], encoded by fruK (Q8KMQ5)
   enzyme: fructokinase, gene not recorded (protein fructose kinase); inhibited by β-D-fructofuranose 6-phosphate (noncompetitive), D-fructose
   enzyme: fructokinase [Klebsiella pneumoniae], encoded by scrK (P26420); located in cytosol
   enzyme: ATP:D-fructose 6-phosphotransferase [Nicotiana tabacum], encoded by Hxk2 (Q6Q8A5); located in chloroplast stroma
   enzyme: fructokinase [Bifidobacterium longum], encoded by frk
   follows step 2

Genes (7): scrK, HXK1, mak, Q09124, fruK, Hxk2, frk

Identifier: SUCROSEUTIL2-PWY
Pathway class: Sucrose Degradation
Expected taxonomic range: Pseudomonadota
